MNXR109972: GlcMan9GlcNAc2-[protein] 3-alpha-glucohydrolase (configuration-inverting)

Reaction: D-glucose (MNXM1364061) + G00011 (MNXM6479) = G00010 (MNXM9295) + H2O (WATER)
Not balanced or not checked.
Compounds:
- D-glucose (MNXM1364061; chebi:4167), C6H12O6, charge 0, SMILES OC[C@H]1OC(O)[C@H](O)[C@@H](O)[C@@H]1O
- G00011 (MNXM6479; keggG:G00011)
- G00010 (MNXM9295; keggG:G00010)
- H2O (WATER; mnx:WATER), H2O, charge 0, SMILES [H]O[H]
EC numbers: 3.2.1.207 (mannosyl-oligosaccharide alpha-1,3-glucosidase)

The same reaction in each source database:
- KEGG R05981 (GlcMan9GlcNAc2-[protein] 3-alpha-glucohydrolase (configuration-inverting)): H2O + G00010 <=> D-Glucose + G00011
- ModelSEED rxn34316 (glycoside-hydrolase-like protein  [SP:A8IRW5_CHLRE]; R_R05981_c; glycoside-hydrolase-like protein [SP:A8IRW5_CHLRE]): H2O + G00010 = D-Glucose + G00011
